OptFlux repository model iHZ565: Terpenoid Backbone Biosynthesis
Organism: Sinorhizobium meliloti 1021
10 reactions and 7 genes.

1. 1-deoxy-D-xylulose 5-phosphate synthase (DXPS), EC 2.2.1.7
   Glyceraldehyde 3-phosphate + H+ + Pyruvate => CO2 + 1-deoxy-D-xylulose 5-phosphate  (cytosol)
   Genes: SMc00972

2. 1-deoxy-D-xylulose reductoisomerase (DXPRIi), EC 1.1.1.267
   1-deoxy-D-xylulose 5-phosphate + H+ + Nicotinamide adenine dinucleotide phosphate - reduced => 2-C-methyl-D-erythritol 4-phosphate + Nicotinamide adenine dinucleotide phosphate  (cytosol)
   Genes: SMc03105

3. 2-C-methyl-D-erythritol 4-phosphate cytidylyltransferase (MEPCT), EC 2.7.7.60
   2-C-methyl-D-erythritol 4-phosphate + CTP + H+ => 4-(cytidine 5'-diphospho)-2-C-methyl-D-erythritol + Diphosphate  (cytosol)
   Genes: SMc01040

4. 4-(cytidine 5'-diphospho)-2-C-methyl-D-erythritol kinase (CDPMEK), EC 2.7.1.148
   4-(cytidine 5'-diphospho)-2-C-methyl-D-erythritol + ATP => 2-phospho-4-(cytidine 5'-diphospho)-2-C-methyl-D-erythritol + ADP + H+  (cytosol)
   Genes: SMc00862

5. 2-C-methyl-D-erythritol 2,4-cyclodiphosphate synthase (MECDPS), EC 4.6.1.12
   2-phospho-4-(cytidine 5'-diphospho)-2-C-methyl-D-erythritol => 2-C-methyl-D-erythritol 2,4-cyclodiphosphate + CMP  (cytosol)
   Genes: SMc01040

6. 2C-methyl-D-erythritol 2,4 cyclodiphosphate dehydratase (MECDPDH), EC 1.17.7.1
   2-C-methyl-D-erythritol 2,4-cyclodiphosphate + H+ => 1-hydroxy-2-methyl-2-(E)-butenyl 4-diphosphate + H2O  (cytosol)
   Genes: SMc03888

7. 1-hydroxy-2-methyl-2-(E)-butenyl 4-diphosphate reductase (ipdp) (IPDPS), EC 1.17.1.2
   H+ + 1-hydroxy-2-methyl-2-(E)-butenyl 4-diphosphate + Nicotinamide adenine dinucleotide - reduced => H2O + Isopentenyl diphosphate + Nicotinamide adenine dinucleotide  (cytosol)
   Genes: SMc00016

8. geranyltranstransferase (GRTT), EC 2.5.1.10
   Geranyl diphosphate + Isopentenyl diphosphate => Farnesyl diphosphate + Diphosphate  (cytosol)
   Genes: SMc03884

9. dimethylallyltranstransferase (DMATT), EC 2.5.1.1
   Dimethylallyl diphosphate + Isopentenyl diphosphate => Geranyl diphosphate + Diphosphate  (cytosol)
   Genes: SMc03884

10. 1-hydroxy-2-methyl-2-(E)-butenyl 4-diphosphate reductase (dmpp) (DMPPS), EC 1.17.1.2
   H+ + 1-hydroxy-2-methyl-2-(E)-butenyl 4-diphosphate + Nicotinamide adenine dinucleotide - reduced => Dimethylallyl diphosphate + H2O + Nicotinamide adenine dinucleotide  (cytosol)
   Genes: SMc00016

Genes: SMc00862, SMc03105, SMc03888, SMc00016, SMc01040, SMc03884, SMc00972